Organism: Homo sapiens
Source: scConnect, family

Members (4):
CDC42BPA, CDC42BPB, CDC42BPG, DMPK

Category: GEK subfamily